Psmb10 (MGI:MGI:1096380)
Organism: Mus musculus
Type: Gene Ontology causal activity model

Annotated activities:
- Psmb10 acts causally upstream of or within cell morphogenesis [PMID 15199151]
- Psmb10 acts causally upstream of or within T cell proliferation [PMID 15199151]
Other statements:
- Psmb10 (part of proteasome core complex) [PMID 17540904]